geranylgeranyldiphosphate biosynthesis

Organism: Homo sapiens
Source: HumanCyc (Pathway Commons 12) PWY-5120

all-trans-geranyl-geranyl diphosphate (also known as geranylgeranyl pyrophosphate, or GGPP) is a crucial compound involved in the biosynthesis of a variety of terpenes and terpenoids, including central compounds such as ubiquinones and menaquinones. In addition, GGPP is also used in posttranslational modifications of proteins (geranylgeranylation) which is important for membrane adhesion as well as the function of some proteins.

Steps:

Step 1: isopentenyl diphosphate + (2E,6E)-farnesyl diphosphate → all-trans-geranyl-geranyl diphosphate + diphosphate
Geranylgeranyl diphosphate synthase 1; involved in C20-prenylated protein synthesis. Summary: Geranylgeranyl diphosphate (GGPP) synthase (GGPS) catalyzes the synthesis of GGPP, an important molecule responsible for the C20-prenylation of protein and for the regulation of a nuclear hormone receptor.[supplied by OMIM] (PMID 11125071)
Reaction: isopentenyl diphosphate + (2E,6E)-farnesyl diphosphate -> diphosphate + all-trans-geranyl-geranyl diphosphate
Compartment: cytosol
Catalyst: geranylgeranyl diphosphate synthase | geranylgeranyl diphosphate synthetase monomer (GGPS1) (EC 2.5.1.29)
Where:
  geranylgeranyl diphosphate synthase = complex of 8 geranylgeranyl diphosphate synthetase monomer (GGPS1)
Evidence (PubMed): 16698791, 10026212, 9741684, 10101267

Members (1): GGPS1